Glycine biosynthesis in Trichormus variabilis (strain ATCC 29413 / PCC 7937) (Anabaena variabilis)

Class: Amino-acid biosynthesis

Sub-pathway: glycine from L-serine
Step 1 of 1: Serine hydroxymethyltransferase, gene glyA (Ava_2076), UniProt Q3MBD8, EC 2.1.2.1
  (6R)-5,10-methylene-5,6,7,8-tetrahydrofolate + glycine + H2O = (6S)-5,6,7,8-tetrahydrofolate + L-serine [RHEA:15481]
  Cofactors: pyridoxal 5'-phosphate
  Location: Cytoplasm
  Evidence for the pathway: by sequence model
